Eicosanoid Metabolism in Homo sapiens
Subsystem of iAT_PLT_636, a genome-scale metabolic model of Homo sapiens. It holds 15 reactions and 13 genes.

reaction | equation | compartment | EC | gene rule | PMID
TXBS | H2O + H+ + Thromboxane A2 => Thromboxane B2 cytosol | cytosol | - | - | -
Prostaglandin G/H synthase | Arachidonic acid + H+ + NADPH + 2 O2 => H2O + NADP+ + Prostaglandin H2 | endoplasmic reticulum | - | PTGS1 or PTGS2 | -
Thromboxane-A synthase | Prostaglandin H2 => Thromboxane A2 | endoplasmic reticulum | 5.3.99.5 | TBXAS1 | -
PGS COX | Arachidonic acid + H+ + 2 O2 => Prostaglandin G2 cytosol | cytosol | - | PTGS1 or PTGS2 | -
PGS PO | NADPH + Prostaglandin G2 cytosol => H2O + NADP+ + Prostaglandin H2 | cytosol | - | PTGS1 or PTGS2 | -
Prostaglandin-H2 D-isomerase [Precursor] | Prostaglandin H2 <=> Prostaglandin D2 | cytosol | 5.3.99.2 | PTGDS or HPGDS | -
Prostaglandin G/H synthase | Arachidonic acid + H+ + NADPH + 2 O2 => H2O + NADP+ + Prostaglandin H2 | cytosol | - | PTGS1 or PTGS2 | -
Arachidonate 5-lipoxygenase | Arachidonic acid + O2 => 5-Hydroperoxy-6-trans-8,11,14-cis-eicosatetraenoate | cytosol | 1.13.11.34 | ALOX5 | -
Arachidonate 5-lipoxygenase | 5-Hydroperoxy-6-trans-8,11,14-cis-eicosatetraenoate => H2O + Leukotriene A4 cytosol | cytosol | 1.13.11.34 | ALOX5 | -
Arachidonate 15-lipoxygenase | Arachidonic acid + O2 => 15-Hydroperoxyeicosatetraenoic acid | cytosol | 1.13.11.33 | ALOX15 or ALOX15B | -
Arachidonate 12-lipoxygenase | Arachidonic acid + O2 => 12-Hydroperoxyeicosa-5,8,10,14-tetraenoate | cytosol | - | ALOX12 | -
Leukotriene D4 dipeptidase | H2O + Leukotriene D4 ER <=> Glycine + Leukotriene E4 cytosol | cytosol | 3.4.14.6 | - | -
Gamma-glutamyltransferase | L-Glutamate + Leukotriene E4 cytosol <=> H2O + Leukotriene F4 cytosol | cytosol | 2.3.2.- | - | -
Leukotriene C4 synthase | Reduced glutathione + Leukotriene A4 cytosol => Leukotriene C4 ER | endoplasmic reticulum | 4.4.1.20 | LTC4S or MGST2 or MGST3 | -
Gamma-glutamyltransferase 5 | H2O + Leukotriene C4 ER <=> L-Glutamate + Leukotriene D4 ER | endoplasmic reticulum | 3.4.19.14 | GGT5 | -